nicotinamide-beta-riboside
Gallus gallus, Comparative Toxicogenomics Database, MeSH C018613

Effects on cell and tissue processes:
- nicotinamide-beta-riboside inhibits the reaction [Tetrachlorodibenzodioxin results in decreased NAD biosynthetic process], in Embryo, Nonmammalian, Thymus Gland (PMID 28536482)
- nicotinamide-beta-riboside inhibits the reaction [Tetrachlorodibenzodioxin results in decreased NAD biosynthetic process], in Embryo, Nonmammalian, Liver (PMID 28536482)
- nicotinamide-beta-riboside inhibits the reaction [Tetrachlorodibenzodioxin results in decreased thymus development], in Embryo, Nonmammalian, Thymus Gland (PMID 28536482)
